Astemizole
Cavia porcellus, Comparative Toxicogenomics Database, MeSH D016589

Interactions in context:
- Astemizole binds to and results in decreased activity of HRH1 protein (PMID 7612054)
